# Zierin
KEGG compound C08345
Also called: Benzeneacetonitrile, alpha-(beta-D-glucopyranosyloxy)-3-hydroxy-, (S)

## Properties
* Formula: C14H17NO7
* Exact mass: 311.1005
* Mol weight: 311.29

## Classification
* Phytochemical compounds > Amino acid related compounds > Cyanogenic glucosides > Cyanogenic glucosides derived from phenylalanine
* Glycosides > O-glycosides > Cyanogenic glycosides

## Cross-references
* CAS: 645-02-3
* PubChem: 10542
* KNApSAcK: C00001460
* NIKKAJI: J16.158F
